References for The Ninjurin (NINJ) Family (TC 9.B.453)

Kayagaki, N., O.S. Kornfeld, B.L. Lee, I.B. Stowe, K. O''Rourke, Q. Li, W. Sandoval, D. Yan, J. Kang, M. Xu, J. Zhang, W.P. Lee, B.S. McKenzie, G. Ulas, J. Payandeh, M. Roose-Girma, Z. Modrusan, R. Reja, M. Sagolla, J.D. Webster, V. Cho, T.D. Andrews, L.X. Morris, L.A. Miosge, C.C. Goodnow, E.M. Bertram, and V.M. Dixit. (2021). NINJ1 mediates plasma membrane rupture during lytic cell death. Nature 591: 131-136.
Kim, S.W., H.K. Lee, S.I. Seol, D. Davaanyam, H. Lee, and J.K. Lee. (2020). Ninjurin 1 dodecamer peptide containing the N-terminal adhesion motif (N-NAM) exerts proangiogenic effects in HUVECs and in the postischemic brain. Sci Rep 10: 16656.
Lee, C., G. Xin, F. Li, C. Wan, X. Yu, L. Feng, A. Wen, Y. Cao, and W. Huang. (2023). Calcium/P53/Ninjurin 1 Signaling Mediates Plasma Membrane Rupture of Acinar Cells in Severe Acute Pancreatitis. Int J Mol Sci 24:.
Ramos, S., E. Hartenian, and P. Broz. (2024). Programmed cell death: NINJ1 and mechanisms of plasma membrane rupture. Trends. Biochem. Sci. 49: 717-728.
Toma, L., G.M. Sanda, M. Raileanu, C.S. Stancu, L.S. Niculescu, and A.V. Sima. (2020). Ninjurin-1 upregulated by TNFα receptor 1 stimulates monocyte adhesion to human TNFα-activated endothelial cells; benefic effects of amlodipine. Life Sci 249: 117518.